Pathway figure: Summary of Trif-biased signaling and selective p38 activation by sMLA
Paper: Selective Activation of the p38 MAPK Pathway by Synthetic Monophosphoryl Lipid A. Caglar Cekic, et al. J Biol Chem. 2009 Nov 13;284(46):31982-31991. PMC2797270, F8
Possible Homo sapiens genes, matched automatically to the figure's text: LBP, CD14, MAL, TBK1, IRF3, MYD88, TLR4
Possible Mus musculus genes, matched automatically to the figure's text: Lbp, Cd14, Mal, Tbk1, Myd88, Tlr4

Caption: Summary of Trif-biased signaling and selective p38 activation by sMLA. Upon activating the TLR4 complex, sMLA only weakly induces downstream events known to be activated through the TRIF/TRAF6/TAK1 axis, such as activation of IKKα/β and JNK. These kinases are activated strongly by sDLA, which leads to increased activation of transcription factors required to activate COX-2 and MCP-1. In contrast, sMLA treatment results in equivalent IRF3 activation downstream of TLR4/TRIF and p38 activation as compared with sDLA; this signaling results in potent activation of not only TRIF-associated IP-10 but also proinflammatory TNFα and anti-inflammatory IL-10.
